aman-2, Protein AMAN-2 (Caenorhabditis elegans)
===============================================

Lipid-related gene in the LIPID MAPS Proteome Database (LMP008020). Gene ID 179632. UniProt Q2PJ74.

Synonyms: CELE_F58H1.1
GO function: alpha-mannosidase activity (IEA); carbohydrate binding (IEA); zinc ion binding (IEA)
GO process: mannose metabolic process (IEA)
GO component: Golgi apparatus (IDA)
Domains: Gal_mutarotase_SF_dom; Glyco_hydro/deAcase_b/a-brl; Glyco_hydro_38/57_N; Glyco_hydro_38_C; Glyco_hydro_38_N; Glyco_hydro_38_cen; Glyco_hydro_57/38_cen; Glycosyl hydrolase, family 13, all-beta